EGFR-CBL-GRB2 complex
Homo sapiens, CORUM

The energy transfer analysis results prompted the authors to support the previously proposed model that although Cbl is capable of direct binding to EGFR, it preferentially binds receptors indirectly through Grb2.

Functions: endosome; intracellular signal transduction
Purification: fluorescent resonance energy transfer
Reference: PMID 15782196

Subunits (3):
- CBL (Cbl proto-oncogene): E3 ubiquitin-protein ligase CBL
- EGFR (epidermal growth factor receptor): Epidermal growth factor receptor
- GRB2 (growth factor receptor bound protein 2): Growth factor receptor-bound protein 2
